YDR170W-A (SGD:S000007227)
Organism: Saccharomyces cerevisiae S288C
Type: Gene Ontology causal activity model

Annotated activities:
- YDR170W-A has RNA binding [PMID 9582191]
- YDR170W-A acts in retrotransposition [PMID 9582191]
Other statements:
- YDR170W-A (located in cytoplasm) [PMID 22842922]
- YDR170W-A (located in retrotransposon nucleocapsid) [PMID 9582191]